# LIGHT-HVEM-NFKB signaling pathway
KEGG network element N00559, Homo sapiens
Type: Reference

[Definition]
TNFSF14 -> TNFRSF14 -> TRAF2/5 -> IKK -> NFKBIA -> NFKB

[Steps]
1. TNFSF14 activates TNFRSF14.
2. TNFRSF14 activates TRAF2/5 (TRAF2, TRAF5).
3. TRAF2/5 activates IKK (CHUK+IKBKB+IKBKG).
4. IKK acts upstream of NFKBIA.
5. NFKBIA acts upstream of NFKB (NFKB1+RELA).

[Genes]
TNFSF14; TNF superfamily member 14 (GeneID 8740)
TNFRSF14; TNF receptor superfamily member 14 (GeneID 8764)
TRAF2; TNF receptor associated factor 2 (GeneID 7186)
TRAF5; TNF receptor associated factor 5 (GeneID 7188)
CHUK; conserved helix-loop-helix ubiquitous kinase (GeneID 1147)
IKBKB; inhibitor of nuclear factor kappa B kinase subunit beta (GeneID 3551)
IKBKG; inhibitor of nuclear factor kappa B kinase subunit gamma (GeneID 8517)
NFKBIA; NFKB inhibitor alpha (GeneID 4792)
NFKB1; nuclear factor kappa B subunit 1 (GeneID 4790)
RELA; RELA proto-oncogene, NF-kB subunit (GeneID 5970)

[Network maps]
TNF signaling (nt06516)
Herpes simplex virus 1 (HSV-1) (nt06168)

[Pathways]
NF-kappa B signaling pathway (hsa04064)

[References]
Steinberg MW et al. Regulating the mucosal immune system: the contrasting roles of LIGHT, HVEM, and their various partners. Semin Immunopathol 31:207-21 (2009) doi:10.1007/s00281-009-0157-4
Granger SW and Rickert S. LIGHT-HVEM signaling and the regulation of T cell-mediated immunity. Cytokine Growth Factor Rev 14:289-96 (2003) doi:10.1016/S1359-6101(03)00031-5
